PD 166285
Rattus norvegicus, Comparative Toxicogenomics Database, MeSH C109647

Interactions in context:
- PD 166285 inhibits the reaction [FGF2 protein results in increased phosphorylation of and results in increased activity of AKT1 protein] (PMID 25426952)
- PD 166285 inhibits the reaction [FGF2 protein results in increased phosphorylation of and results in increased activity of MAPK1 protein] (PMID 25426952)
- PD 166285 inhibits the reaction [FGF2 protein results in increased phosphorylation of and results in increased activity of MAPK3 protein] (PMID 25426952)

Effects on cell and tissue processes:
- PD 166285 inhibits the reaction [CPE protein alternative form inhibits the reaction [Hydrogen Peroxide results in increased positive regulation of cell death]], in Brain, Neurons, Cells, Cultured (PMID 25426952)
